Novel mechanism of lysostaphin resistance in ST72 isolate and its associated metabolic pathway
Functional Identification of Serine Hydroxymethyltransferase as a Key Gene Involved in Lysostaphin Resistance and Virulence Potential of Staphylococcus aureus Strains. Nayab Batool, et al. Int J Mol Sci. 2020 Dec;21(23):9135. PMC7731198, F4

Novel mechanism of lysostaphin resistance in ST72 isolate and its associated metabolic pathway. After screening all the possible genes and mutation(s) known for lysostaphin resistance, no existing mechanisms (genes, mutations) of lysostaphin resistance was found to be functioned in ST72. (A) The schematic diagram shows the fundamental reason of lysostaphin resistance in staphylococcal cells due to the modification of glycine residues of pentaglycine bridge to serine; (B) Serine hydroxymethyltransferase (SHMT) is an indispensable enzyme for the one-carbon metabolism of serine/glycine interconversion and is linked to folate/methionine cycle. Therefore, glyA/shmT gene was hypothesized to be involved in lysostaphin resistance. (C) The metabolic pathway showing the interdependence of folate/methionine cycle and the key role of shmT serine/glycine homeostasis. One-carbon metabolism is responsible for the transfer of methyl group to various substrate and cofactors in folate, methionine cycle, and transsulfuration pathways. Various enzymes are denoted in green font while the substrates are depicted in regular font. The abbreviation used in the pathway wherein enzymes are DHPS (Dihydropteroate synthase); DHFS (Dihydrofolate synthase); DHFR (Dihydrofolate reductase); SHMT (Serine hydroxymethyltransferase); GcvPHT (glycine cleavage system); MTHFR (Methylene tetrahydrofolate reductase); MS (Methionine synthase); MAT (Methionine adenosyltransferase); MTases (Methyl transferases); AHCY (S-adenosylhomocysteine hydrolase), and CBS (Cystathionine beta-synthase) and substrates are THF (Tetrahydrofolate); 5, 10 CH2-THF (5, 10 methylene tetrahydrofolate); 5-CH2-THF (5-methylene tetrahydrofolate); Met (Methionine); SAM (S-adenosyl methionine); SAH (S-adenosyl homocysteine), and HCY (Homocysteine). One-carbon metabolism is important in cellular homeostasis by maintaining cellular seine/glycine through folate cycle, methionine cycle (protein synthesis), DNA synthesis and repair, redox balance, and various methylation reactions.

Possible Homo sapiens genes, matched automatically to the figure's text: DHPS, DHFR, HLA-DRB1, MTHFR, AHCY, CBS
